Ortholog: ral guanine nucleotide dissociation stimulator
KEGG ortholog K08732
Symbol: RALGDS

## Pathways
  Ras signaling pathway (map04014)
  Rap1 signaling pathway (map04015)
  Phospholipase D signaling pathway (map04072)
  Pathways in cancer (map05200)
  Colorectal cancer (map05210)
  Pancreatic cancer (map05212)
  Choline metabolism in cancer (map05231)

## Genes in model organisms
  Homo sapiens (human): RALGDS
  Mus musculus (house mouse): Ralgds
  Rattus norvegicus (rat): Ralgds
  Danio rerio (zebrafish): ralgdsb, ralgdsa

## Cross-references
  GO: 0005085

## References
  Ferro E and Trabalzini L. RalGDS family members couple Ras to Ral signalling and that's not all. Cell Signal 22:1804-10 (2010) doi:10.1016/j.cellsig.2010.05.010
  Hofer F et al. Activated Ras interacts with the Ral guanine nucleotide dissociation stimulator. Proc Natl Acad Sci U S A 91:11089-93 (1994) PMID:7972015
